# ArgR regulon

Organism: Carboxydothermus hydrogenoformans Z-2901
Source: RegPrecise 3
Regulator type: Transcription factor
Regulation mode: repressor (activator)
Size: 7 genes in 1 operons
Method: comparative genomics reconstruction; positions are relative to the first gene's start codon

Regulated operons:
- argC-argJ-argB-argD-argF-argG-argH. Site: TTGCATAAATATACAA at -59 (score 5.5). Genes: argC (CHY_2265): N-acetyl-gamma-glutamyl-phosphate reductase (EC 1.2.1.38); argJ (CHY_2264): Glutamate N-acetyltransferase (EC 2.3.1.35) / N-acetylglutamate synthase (EC 2.3.1.1); argB (CHY_2263): Acetylglutamate kinase (EC 2.7.2.8); argD (CHY_2262): Acetylornithine aminotransferase (EC 2.6.1.11); argF (CHY_2261): Ornithine carbamoyltransferase (EC 2.1.3.3); argG (CHY_2260): Argininosuccinate synthase (EC 6.3.4.5); argH (CHY_2259): Argininosuccinate lyase (EC 4.3.2.1).

Biological process: Arginine biosynthesis
Effector: Arginine
Regulator family: ArgR
Regulator locus tag: CHY_1981
Regulog: ArgR - Thermoanaerobacterales
